Gluconeogenesis in Actinobacillus pleuropneumoniae serotype 3 (strain JL03)

Class: Carbohydrate biosynthesis

Member: Fructose-1,6-bisphosphatase class 1, gene fbp (APJL_1420), UniProt B0BQZ1, EC 3.1.3.11
  beta-D-fructose 1,6-bisphosphate + H2O = beta-D-fructose 6-phosphate + phosphate [RHEA:11064]
  Cofactors: Mg(2+)
  Location: Cytoplasm
  Evidence for the pathway: by sequence model
Member: Phosphoenolpyruvate carboxykinase (ATP), gene pckA (APJL_0805), UniProt B0BP80, EC 4.1.1.49
  oxaloacetate + ATP = phosphoenolpyruvate + ADP + CO2 [RHEA:18617]
  Cofactors: Mn(2+)
  Location: Cytoplasm
  Evidence for the pathway: by sequence model
Member: Glucose-6-phosphate isomerase, gene pgi (APJL_1156), UniProt B0BQ77, EC 5.3.1.9
  alpha-D-glucose 6-phosphate = beta-D-fructose 6-phosphate [RHEA:11816]
  Location: Cytoplasm
  Function: Catalyzes the reversible isomerization of glucose-6-phosphate to fructose-6-phosphate.
  Evidence for the pathway: by sequence model
Member: Triosephosphate isomerase, gene tpiA (APJL_1972), UniProt B0BTK6, EC 5.3.1.1
  D-glyceraldehyde 3-phosphate = dihydroxyacetone phosphate [RHEA:18585]
  Location: Cytoplasm
  Evidence for the pathway: by sequence model
